# Cancer tissues
Organism: Homo sapiens
Source: UniProt tissue, tissue

Members (3):
- CACUL1, COMMD1, HPSE2